MMP28: pathway-derived functional interactions
Reactome functional interaction network. Organism: Homo sapiens.

- MMP28 is acted on by [expression control] SP1.